Pectin degradation in Xanthomonas citri pv. citri (strain 306)

Class: Glycan metabolism

Sub-pathway: 2-dehydro-3-deoxy-D-gluconate from pectin
Step 4 of 5: 4-deoxy-L-threo-5-hexosulose-uronate ketol-isomerase, gene kduI (XAC0168), UniProt Q8PR01, EC 5.3.1.17
  5-dehydro-4-deoxy-D-glucuronate = 3-deoxy-D-glycero-2,5-hexodiulosonate [RHEA:23896]
  Cofactors: Zn(2+)
  Evidence for the pathway: by sequence model
